Curated lipid reactions of one Homo sapiens enzyme (SwissLipids):

1. H2O + 1,2-dioctanoyl-sn-glycerol 3-diphosphate(3-) => 1,2-dioctanoyl-sn-glycero-3-phosphate + phosphate + H+ (RHEA:42857)
2. H2O + 1,2-dioctanoyl-sn-glycero-3-phosphate => 1,2-dioctanoyl-sn-glycerol + phosphate (RHEA:42861)
3. 1-(9Z-octadecenoyl)-sn-glycero-3-phosphate + H2O => phosphate + 1-(9Z-octadecenoyl)-sn-glycerol (RHEA:39836)

This is PPAPDC1B (Phospholipid phosphatase 5, Q8NEB5), Homo sapiens.